TCA cycle (ubiquinol-10) (PW001010)

Organism: Escherichia coli K-12 MG1655
Source: ECMDB

Reactions of these enzymes among the pathway's metabolites
1. Oxoglutaric acid + NAD + Coenzyme A => NADH + Carbon dioxide + Succinyl-CoA; enzyme: 2-oxoglutarate dehydrogenase E1 component (sucA), Dihydrolipoyl dehydrogenase (lpdA), Dihydrolipoyllysine-residue succinyltransferase component of 2-oxoglutarate dehydrogenase complex (sucB)
2. Succinyl-CoA + Adenosine diphosphate + Phosphate + ADP => Adenosine triphosphate + Coenzyme A + Succinic acid; enzyme: Succinyl-CoA ligase [ADP-forming] subunit alpha (sucD), Succinyl-CoA ligase [ADP-forming] subunit beta (sucC)
3. Succinic acid + Ubiquinone-10 => Fumaric acid + Ubiquinol-10; enzyme: Succinate dehydrogenase cytochrome b556 subunit (sdhC), Succinate dehydrogenase flavoprotein subunit (sdhA), Succinate dehydrogenase hydrophobic membrane anchor subunit (sdhD), Succinate dehydrogenase iron-sulfur subunit (sdhB)
4. Fumaric acid + Water => L-Malic acid; enzyme: Fumarate hydratase class I, aerobic (fumA), Fumarate hydratase class I, anaerobic (fumB), Fumarate hydratase class II (fumC)
5. L-Malic acid => Fumaric acid + Water (PMID 22102590); enzyme: Fumarate hydratase class I, aerobic (fumA)
6. L-Malic acid + NAD => Oxalacetic acid + NADH (PMID 22102590); enzyme: Malate dehydrogenase (mdh)
7. Oxalacetic acid + Water + Acetyl-CoA => Citric acid + Coenzyme A + Hydrogen Ion; enzyme: Citrate synthase (gltA)
8. Citric acid <=> cis-Aconitic acid + Water (R01325; PMID 21988831); enzyme: Aconitate hydratase 1 (acnA), Aconitate hydratase 2 (acnB)
9. Water + cis-Aconitic acid <=> Citric acid; enzyme: Aconitate hydratase 1 (acnA), Aconitate hydratase 2 (acnB)
10. cis-Aconitic acid + Water => D-threo-Isocitric acid; enzyme: Aconitate hydratase 1 (acnA), Aconitate hydratase 2 (acnB)
11. D-threo-Isocitric acid + NADP => Carbon dioxide + NADPH + Oxoglutaric acid; enzyme: Isocitrate dehydrogenase [NADP] (icd)
12. L-Malic acid + Quinone => Oxalacetic acid + Hydroquinone; enzyme: Malate:quinone oxidoreductase (mqo)
13. Succinyl-CoA + Adenosine diphosphate + Phosphate => Adenosine triphosphate + Coenzyme A + Succinic acid; enzyme: Succinyl-CoA ligase [ADP-forming] subunit alpha (sucD), Succinyl-CoA ligase [ADP-forming] subunit beta (sucC)

Proteins
2-oxoglutarate dehydrogenase E1 component (sucA, b0726, P0AFG3); Aconitate hydratase 1 (acnA, b1276, P25516); Aconitate hydratase 2 (acnB, b0118, P36683); Citrate synthase (gltA, b0720, P0ABH7); Dihydrolipoyl dehydrogenase (lpdA, b0116, P0A9P0); Dihydrolipoyllysine-residue succinyltransferase component of 2-oxoglutarate dehydrogenase complex (sucB, b0727, P0AFG6); Fumarate hydratase class I, aerobic (fumA, b1612, P0AC33); Fumarate hydratase class I, anaerobic (fumB, b4122, P14407); Fumarate hydratase class II (fumC, b1611, P05042); Isocitrate dehydrogenase [NADP] (icd, b1136, P08200); Malate dehydrogenase (mdh, b3236, P61889); Malate:quinone oxidoreductase (mqo, b2210, P33940); Succinate dehydrogenase cytochrome b556 subunit (sdhC, b0721, P69054); Succinate dehydrogenase flavoprotein subunit (sdhA, b0723, P0AC41); Succinate dehydrogenase hydrophobic membrane anchor subunit (sdhD, b0722, P0AC44); Succinate dehydrogenase iron-sulfur subunit (sdhB, b0724, P07014); Succinyl-CoA ligase [ADP-forming] subunit alpha (sucD, b0729, P0AGE9); Succinyl-CoA ligase [ADP-forming] subunit beta (sucC, b0728, P0A836)

Metabolites
ADP; Acetyl-CoA; Adenosine triphosphate; Carbon dioxide; Citric acid; Coenzyme A; D-threo-Isocitric acid; FAD; Fumaric acid; Hydrogen ion; Hydroquinone; L-Malic acid; NAD; NADH; NADP; NADPH; Oxalacetic acid; Oxoglutaric acid; Phosphate; Quinone; Succinic acid; Succinyl-CoA; Ubiquinol-10; Ubiquinone-10; Water; cis-Aconitic acid; ferroheme b